Category: Growth regulation
Organism: Homo sapiens
Source: UniProt keyword, keyword

Members (59):
- ACTL6A, ARMC10, BRD8, BRMS1L, CAPRIN2, CCDC85B, CISH, CREG1, CSPG5, DAB2IP, DMAP1, E4F1, ENOX2, EPC1, FAM107A, GAP43, GAS6, HEPACAM, HMGA2, IFNG, IGFBP2, IGSF11, ING2, ING3, KAT5, KCTD11, KCTD21, KCTD6, MCTS1, MORF4L1, MORF4L2, MRGBP, NDN, NEDD9, NSMCE3, OGFR, OSGIN1, OSM, PAK2, PRAME, RACK1, RUVBL1, RUVBL2, SHC1, SOCS1, SOCS2, SOCS3, SOCS4, SOCS5, SOCS6
- SOCS7, TGFBR1, TGFBR2, TMEM8B, TSG101, TSPYL5, UBE2E3, YEATS4, ZMAT3